# carboxymethylproline synthase
KEGG ortholog K18317
Symbol: cpmB, carB
EC: 2.3.1.226

Reactions catalysed:
  Malonyl-CoA + (S)-1-Pyrroline-5-carboxylate + H2O <=> CoA + (2S,5S)-trans-Carboxymethylproline + CO2 (R10485)

Pathways:
  Carbapenem biosynthesis (map00332)
  Metabolic pathways (map01100)
  Biosynthesis of secondary metabolites (map01110)
  Quorum sensing (map02024)

Modules:
  Carbapenem-3-carboxylate biosynthesis, pyrroline-5-carboxylate + malonyl-CoA => carbapenem-3-carboxylate (M00675)

Functional classification:
  Enzymes > 2. Transferases > 2.3  Acyltransferases > 2.3.1  Transferring groups other than aminoacyl groups > 2.3.1.226  carboxymethylproline synthase

Cross-references:
  COG: COG1024

References:
  McGowan SJ et al. Analysis of bacterial carbapenem antibiotic production genes reveals a novel beta-lactam biosynthesis pathway. Mol Microbiol 22:415-26 (1996) PMID:8939426
  Stapon A et al. Carbapenem biosynthesis: confirmation of stereochemical assignments and the role of CarC in the ring stereoinversion process from L-proline. J Am Chem Soc 125:8486-93 (2003) doi:10.1021/ja034248a
